Cubn (MGI:MGI:1931256)
GO-CAM causal activity model. Organism: Mus musculus.

Annotated activities:
- Cubn acts causally upstream of or within lipoprotein transport (occurs in trophectodermal cell; occurs in trophectoderm) [PMID 15616221]
- Cubn acts causally upstream of or within receptor-mediated endocytosis (occurs in trophectodermal cell; occurs in trophectoderm) [PMID 15616221]
- Cubn acts causally upstream of or within response to bacterium [PMID 23012479]
- Cubn has protein binding; input Lgals3 [PMID 11856751]
- Cubn has signaling receptor activity [PMID 10766831]
Other statements:
- Cubn (located in Golgi apparatus (part of primitive endoderm; part of endodermal cell)) [PMID 15616221]
- Cubn (located in apical part of cell (part of endodermal cell; part of primitive endoderm)) [PMID 15342463]
- Cubn (located in apical part of cell (part of neural ectoderm; part of neurecto-epithelial cell)) [PMID 15616221]
- Cubn (located in apical part of cell (part of uterus; part of natural killer cell)) [PMID 11856751]
- Cubn (located in apical plasma membrane (part of endodermal cell; part of primitive endoderm)) [PMID 15616221]
- Cubn (located in apical plasma membrane (part of parietal endoderm; part of endodermal cell)) [PMID 15616221]
- Cubn (located in apical plasma membrane (part of primitive endoderm; part of endodermal cell)) [PMID 15616221]
- Cubn (located in apical plasma membrane (part of trophectoderm; part of trophectodermal cell)) [PMID 15616221]
- Cubn (located in brush border) [PMID 12815097]
- Cubn (located in clathrin-coated pit (part of endodermal cell; part of primitive endoderm)) [PMID 15616221]
- Cubn (located in cytoplasm (part of natural killer cell; part of uterus)) [PMID 11856751]
- Cubn (located in endocytic vesicle (part of primitive endoderm; part of endodermal cell)) [PMID 15616221]
- Cubn (located in endoplasmic reticulum (part of compacted morula; part of early embryonic cell (metazoa))) [PMID 15616221]
- Cubn (located in endoplasmic reticulum (part of early embryonic cell (metazoa); part of 4-8 cell stage embryo)) [PMID 15616221]
- Cubn (located in endosome) [PMID 10766831]